Pathway: polypeptide chain elongation
Organism: Rickettsia africae (strain ESF-5)

Class: Protein biosynthesis

Member: Elongation factor P, gene efp (RAF_ORF0299), UniProt C3PMT5
  Location: Cytoplasm
  Function: Involved in peptide bond synthesis. Stimulates efficient translation and peptide-bond synthesis on native or reconstituted 70S ribosomes in vitro. Probably functions indirectly by altering the affinity of the ribosome for aminoacyl-tRNA, thus increasing their reactivity as acceptors for peptidyl transferase.
  Evidence for the pathway: by sequence model
